Target: PTBP1
Organism: Homo sapiens
Identifier: P26599
Protein name: Polypyrimidine tract-binding protein 1

Regulation collected from pathway and interaction resources:
PRKACA (cAMP-dependent protein kinase catalytic subunit alpha) inhibits PTBP1 [HPRD, HPRD-phos, PhosphoPoint, PhosphoSite, SIGNOR, iPTMnet, phosphoELM; PMID 12851456, 18669648]
RAVER1 (Ribonucleoprotein PTB-binding 1) activates PTBP1 [HPRD, SIGNOR; PMID 11724819, 14633994]
CASP3 (Caspase-3) activates PTBP1 [HPRD, HPRD-phos, Wang; PMID 12004072]
Signalling regulators without a cited paper, each activates PTBP1: CASP1, CASP10, CASP2, CASP4, CASP5, CASP6, CASP7, CASP8, CASP9, MAPK3 [Wang]; CDK9, CDKL5 [PhosphoNetworks, Wang]
Signalling regulators without a cited paper, each acts on PTBP1: PRKX, PRKY [HPRD, PhosphoSite, phosphoELM]
MYC (Myc proto-oncogene protein) induces transcription of PTBP1 [ENCODE-proximal, SIGNOR, TRRUST, DoRothEA confidence D; PMID 20010808]
hsa-miR-124-3p targets the mRNA of PTBP1 [miRTarBase, ncRDeathDB; PMID 22895557, 23853098, 24122720, 24865424, 25818238]
hsa-miR-1-3p targets the mRNA of PTBP1 [miRTarBase; PMID 26980745]
hsa-miR-124-5p targets the mRNA of PTBP1 [ncRDeathDB; PMID 25818238]
hsa-miR-133a-3p targets the mRNA of PTBP1 [miRTarBase; PMID 33654410]
hsa-miR-340-5p targets the mRNA of PTBP1 [miRTarBase; PMID 22895557]
hsa-miR-644a targets the mRNA of PTBP1 [miRTarBase; PMID 33520363]
Cleavage at Asp7 by CASP3 [HPRD; PMID 12004072]
Phosphorylation at Ser16 by PRKACA [HPRD, KEA, PhosphoSite, SIGNOR, phosphoELM; PMID 12851456, 18669648]; PRKX [HPRD, PhosphoSite, phosphoELM]; PRKY [HPRD, PhosphoSite, phosphoELM]
Cleavage at Asp139 by CASP3 [HPRD; PMID 12004072]
Cleavage at Asp172 by CASP3 [HPRD; PMID 12004072]
Binding partners, no direction known: CALCOCO2 [HPRD, SPIKE; PMID 16189514, 17145710]; FUS [HPRD, SPIKE; PMID 12581738, 16713569]; HNRNPK [Lit-BM-17, SPIKE; PMID 10772858]; HNRNPL [HINT, HPRD, Lit-BM-17, SPIKE; PMID 10772858, 35271311, 9563502, 16713569]; PCBP1 [HPRD, Lit-BM-17, SPIKE; PMID 16713569]; PCBP2 [HPRD, Lit-BM-17, SPIKE; PMID 10772858, 16713569]; PCBP3 [HINT, HPRD, SPIKE; PMID 34133714, 16713569]; PTBP1 [HINT, HPRD, Lit-BM-17; PMID 10772858, 22153504, 37564416, 9512476, 9563502, 16169070]; QKI [HINT, HPRD, IntAct, Lit-BM-17, SPIKE; PMID 34133714, 16713569, 22365833]; RBM10 [HINT, IntAct; PMID 26871637, 34133714, 22365833]; RBM10 [HINT, IntAct; PMID 26871637, 34133714, 22365833]; SFPQ [BioGRID, HINT, HPRD, IntAct, SPIKE; PMID 10653975, 8449401, 11514619, 15975576, 16713569]; SNRPA [HINT, HPRD, IntAct, Lit-BM-17, SPIKE; PMID 17507659, 34133714, 16189514, 22365833, 25416956, 31515488, 16713569]; ZMYM2 [HPRD, SPIKE; PMID 15975576]

Intercellular roles and location: intracellular